Organism: Clostridium novyi (strain NT)

Sub-pathway: 2-hydroxy-3-oxobutyl phosphate from D-ribulose 5-phosphate
Step 1 of 1: Riboflavin biosynthesis protein RibBA, gene ribBA (NT01CX_0713), UniProt A0Q3H7, EC 4.1.99.12, 3.5.4.25
  D-ribulose 5-phosphate = (2S)-2-hydroxy-3-oxobutyl phosphate + formate + H(+) [RHEA:18457]
  GTP + 4 H2O = 2,5-diamino-6-hydroxy-4-(5-phosphoribosylamino)-pyrimidine + formate + 2 phosphate + 3 H(+) [RHEA:23704]
  Cofactors: Mg(2+), Mn(2+), Zn(2+)
  Evidence for the pathway: by sequence model

Sub-pathway: 5-amino-6-(D-ribitylamino)uracil from GTP
Step 1 of 4: Riboflavin biosynthesis protein RibBA, gene ribBA (NT01CX_0713), UniProt A0Q3H7, EC 4.1.99.12, 3.5.4.25
  D-ribulose 5-phosphate = (2S)-2-hydroxy-3-oxobutyl phosphate + formate + H(+) [RHEA:18457]
  GTP + 4 H2O = 2,5-diamino-6-hydroxy-4-(5-phosphoribosylamino)-pyrimidine + formate + 2 phosphate + 3 H(+) [RHEA:23704]
  Cofactors: Mg(2+), Mn(2+), Zn(2+)
  Evidence for the pathway: by sequence model

Sub-pathway: riboflavin from 2-hydroxy-3-oxobutyl phosphate and 5-amino-6-(D-ribitylamino)uracil
Step 1 of 2: 6,7-dimethyl-8-ribityllumazine synthase, gene ribH (NT01CX_0712), UniProt A0Q3H6, EC 2.5.1.78
  (2S)-2-hydroxy-3-oxobutyl phosphate + 5-amino-6-(D-ribitylamino)uracil = 6,7-dimethyl-8-(1-D-ribityl)lumazine + phosphate + 2 H2O + H(+) [RHEA:26152]
  Evidence for the pathway: by sequence model

Pathway: riboflavin biosynthesis (cofactor biosynthesis) in Clostridium novyi (strain NT).
